Iron-sulfur cluster biosynthesis in Buchnera aphidicola subsp. Acyrthosiphon pisum (strain 5A)

Class: Cofactor biosynthesis

Member: Cysteine desulfurase IscS, gene iscS (BUAP5A_594), UniProt B8D8F9, EC 2.8.1.7
  (sulfur carrier)-H + L-cysteine = (sulfur carrier)-SH + L-alanine [RHEA:43892]
  Cofactors: pyridoxal 5'-phosphate
  Location: Cytoplasm
  Evidence for the pathway: by sequence model
